Biotin biosynthesis in Acidithiobacillus ferrooxidans (strain ATCC 23270 / DSM 14882 / CIP 104768 / NCIMB 8455) (Ferrobacillus ferrooxidans (strain ATCC 23270))

Class: Cofactor biosynthesis

Member: 8-amino-7-oxononanoate synthase, gene bioF (AFE_0243), UniProt B7J3Y7, EC 2.3.1.47
  6-carboxyhexanoyl-[ACP] + L-alanine + H(+) = (8S)-8-amino-7-oxononanoate + holo-[ACP] + CO2 [RHEA:42288]
  Cofactors: pyridoxal 5'-phosphate
  Evidence for the pathway: by sequence model

Sub-pathway: biotin from 7,8-diaminononanoate
Step 2 of 2: Biotin synthase, gene bioB (AFE_0259), UniProt B7J403, EC 2.8.1.6
  (4R,5S)-dethiobiotin + (sulfur carrier)-SH + 2 reduced [2Fe-2S]-[ferredoxin] + 2 S-adenosyl-L-methionine = (sulfur carrier)-H + biotin + 2 5'-deoxyadenosine + 2 L-methionine + 2 oxidized [2Fe-2S]-[ferredoxin] [RHEA:22060]
  Cofactors: [4Fe-4S] cluster, [2Fe-2S] cluster
  Evidence for the pathway: by sequence model
